MNXR187482: reaction in the MetaNetX namespace

Reaction: 2 H(+) (MNXM1) + canthaxanthin (MNXM3938) + 2 Reduced-ferredoxins (MNXM681091) + O2 (MNXM735438) = Phoenicoxanthin (MNXM3530) + 2 Oxidized-ferredoxins (MNXM588581) + H2O (WATER)
Mass and charge balanced.

The same reaction in each source database:
- ModelSEED rxn47510: O2 + 2 H+ + Canthaxanthin + 2 Reduced-ferredoxins = H2O + Adonirubin + 2 Oxidized-ferredoxins
